Automatic matches of the figure's words to Homo sapiens gene names (unchecked): DKK1, EGFR, APC, CTNNB1, BTK, MTOR, CDK6, CDK4, ALK, SMAD2, SMAD3, SMAD4, SMO, TGFBR1
Automatic matches of the figure's words to Mus musculus gene names (unchecked): Dkk1, Egfr, Apc, Ctnnb1, ras, Btk, Mtor, Cdk6, Cdk4, Alk, Smad2, Smad3, Smad4, Smo, Tgfbr1

Caption: Ongoing gastrointestinal cancer clinical trials. A schematic representation of the therapies targeting the key oncogenic signaling pathways in gastrointestinal cancer. These therapies include agents that specifically inhibit components and antibodies of the growth factor receptors such as Epidermal growth factor receptor, RAS/BRAF/mitogen-activated protein kinase, Human epidermal growth factor 2, mesenchymal-epithelial transition, SHP2, Bruton tyrosine kinase, anaplastic lymphoma kinase, ﬁbroblast growth factor recepto, janus kinase - signal transducer and activator of transcription, vascular endothelial growth factor receptor, phosphoinositide 3-kinase/protein kinase B/mammalian target of rapamycin, and tumor growth factor-β pathway; epigenetic regulators such as poly (ADP-ribose) polymerases, cyclin-dependent kinase, and histone deacetylases, and other family members such as WNT, dickkopf-1, hedgehog, CLDN 18.2, and cadherin. EGFR: Epidermal growth factor receptor; HER2/3/4: Human epidermal growth factor 2/3/4; MET: Mesenchymal-epithelial transition; ALK: Anaplastic lymphoma kinase; FGFR: Fbroblast growth factor receptor; VEGFR: Vascular endothelial growth factor receptor; MEK: Mitogen-activated protein kinase; DKK1: Dickkopf-1; ERK: Extracellular signal-regulated kinase; CKD4/6: Cyclin-dependent kinase 4/6; HDAC: Histone deacetylases; PARP: Poly (ADP-ribose) polymerases; mTOR: Mammalian target of rapamycin ; AKT: Protein kinase B; PI3K Phosphoinositide 3-kinase; STAT: Signal transducer and activator of transcription; JAK Janus kinase; BKT: Bruton tyrosine kinase; TGF-β: Tumor growth factor-β; CLDN: Claudin.
Paper: Molecular-targeted therapy toward precision medicine for gastrointestinal caner: Current progress and challenges. Tasuku Matsuoka, et al. World J Gastrointest Oncol. 2021 May 15;13(5):366-390. PMC8131909, F1
Pathway figure: Molecular-targeted therapy toward precision medicine for gastrointestinal caner: Current progress and challenges
